3-Hydroxy-OPC6-CoA + NAD+ <=> 3-Oxo-OPC6-CoA + NADH + H+
KEGG reaction R07894

Equation
3-Hydroxy-OPC6-CoA + NAD+ <=> 3-Oxo-OPC6-CoA + NADH + H+

Compounds
NAD+ (C00003, C21H28N7O14P2)
NADH (C00004, C21H29N7O14P2)
H+ (C00080, H)
3-Hydroxy-OPC6-CoA (C16333, C37H60N7O19P3S)
3-Oxo-OPC6-CoA (C16334, C37H58N7O19P3S)

Substrate-product pairs
NAD+ / NADH (RC00001)
3-Hydroxy-OPC6-CoA / 3-Oxo-OPC6-CoA (RC00029)

Pathways
alpha-Linolenic acid metabolism (map00592)
Metabolic pathways (map01100)
Biosynthesis of secondary metabolites (map01110)

Modules
Jasmonic acid biosynthesis (M00113)

Enzymes
long-chain-3-hydroxyacyl-CoA dehydrogenase (EC 1.1.1.211)
3-hydroxyacyl-CoA dehydrogenase (EC 1.1.1.35)

Orthologs
enoyl-CoA hydratase/3-hydroxyacyl-CoA dehydrogenase (MFP2, K10527): Arabidopsis MFP2, AIM1
